D-alanine biosynthesis in Pseudomonas aeruginosa (strain ATCC 15692 / DSM 22644 / CIP 104116 / JCM 14847 / LMG 12228 / 1C / PRS 101 / PAO1)

Class: Amino-acid biosynthesis

Sub-pathway: D-alanine from L-alanine
Step 1 of 1: Alanine racemase, biosynthetic, gene alr (PA4930), UniProt Q9HUN4, EC 5.1.1.1
  L-alanine = D-alanine [RHEA:20249] PMID:10977898
  Cofactors: pyridoxal 5'-phosphate
  Function: Catalyzes the interconversion of L-alanine and D-alanine. Provides the D-alanine required for cell wall biosynthesis.
